2-nitropyrene
Danio rerio, Comparative Toxicogenomics Database, MeSH C049029

Effects on cell and tissue processes:
- 2-nitropyrene affects embryo development, in Embryo, Nonmammalian (PMID 29094189)
- 2-nitropyrene affects regulation of embryonic development, in Embryo, Nonmammalian (PMID 28186253)
